The Putative Undecaprenyl-phosphate N-Acetylglucosaminyl Transferase (MurG) Family (TC 9.B.146)

Transporter Classification Database family. Class 9: Incompletely Characterized Transport Systems; subclass 9.B: Putative transport proteins.

The MurG family cosists of thousands of glycosyltransferases, many of which function in bacterial cell wall (peptidoglycan) synthesis. This family is also designated the Glycosyl Transferase (GT) 4, GT4, family, the WecA-like family and the Rfe family. Homologues are found in both prokaryotes and eukaryotes and vary in size from about 300 aas to over 500 aas. They usually exhibit 10 - 15 putative TMSs. The crystal structure of one member of this family, MraY of Aquifex aeolicus, the cell wall biosynthesis enzyme, phospho-MurNAc-pentapeptide translocase, has been solved at 3.3Å resolution (Chung et al. 2013). The structure of this 10 TMS protein reveals the Mg2+ binding site and the probable basis for catalysis.

Translocation of the peptidoglycan precursor Lipid II across the cytoplasmic membrane is a key step in bacterial cell wall synthesis. Using NBD-labelled Lipid II, van Dam et al. (2007) showed that Lipid II transport does not occur spontaneously and is not induced by the presence of single spanning helical transmembrane peptides that facilitate transbilayer movement of membrane phospholipids. MurG catalyses synthesis of Lipid II from Lipid I in lipid vesicles, but it did not result in membrane translocation of Lipid II. It was suggested that a specialized protein machinery is needed for transmembrane movement of Lipid II. It could be demonstrated that Lipid II translocation occurred in isolated Escherichia coli inner membrane vesicles and this transport could be uncoupled from the synthesis of Lipid II at low temperatures. The transport process appeared to be independent of an energy source (ATP or proton motive force). Lipid II transport may be coupled to transglycosylation activity on the periplasmic side of the inner membrane (van Dam et al. 2007).

In Escherichia coli, many enzymes including MurG are directly involved in the synthesis and assembly of peptidoglycan. MurG is an essential glycosyltransferase catalysing the last intracellular step of peptidoglycan synthesis. MurG exhibits a random distribution in the cell envelope with a relatively high intensity at the division site. This mid-cell localization is dependent on the presence of a mature divisome (Mohammadi et al. 2007). Its localization in the lateral cell wall appears to require the presence of MreCD. This could indicate a potential interaction between MurG and other proteins. MurG also associates with MreB and MraY in the same protein complex. The loss of rod shape of a mreBCD deletion strain could be ascribed to the loss of MurG membrane localization. Consequently, this could prevent the localized supply of the lipid II precursor to the peptidoglycan synthesizing machinery involved in cell elongation. Possibly the involvement of MurG in peptidoglycan synthesis concerns two complexes, one implicated in cell elongation and the other in division.